Relations of Homo sapiens GRIK2 in Comparative Toxicogenomics Database, through Pathway Commons

GRIK2 is affected by 17beta-estradiol [PMID 22574217]; 4,4'-sulfonyldiphenol [PMID 31601247]; N(alpha)-methyl-L-tryptophan [PMID 31054353]; Zinc deficiency [PMID 16870260]; aflatoxin B1 [PMID 27153756]; all-trans-retinoic acid [PMID 21934132]; aristolochic acid A [PMID 33212167]; benzo[a]pyrene [PMID 27901495]; benzoates; bis(2-ethylhexyl) phthalate [PMID 31163220]; bisphenol A [PMID 25181051, 27685785, 31601247, 32156529]; butanal [PMID 26079696]; cannabidiol [PMID 27918106]; doxorubicin [PMID 29803840]; ethylparaben [PMID 37690743]; fulvestrant [PMID 31601247]; nickel atom [PMID 24768652, 25583101]; pentanal [PMID 26079696]; silicon dioxide [PMID 25895662]; sunitinib [PMID 31533062]; temozolomide [PMID 31758290]; thimerosal [PMID 27188386]; trichostatin A [PMID 24935251]; triclosan [PMID 30510588]; valproic acid [PMID 23179753, 25192806].
GRIK2 is affected by zinc dichloride [PMID 16870260].